RBFOX2 (RNA binding fox-1 homolog 2)
Homo sapiens, PhosphoSitePlus regulatory sites

Protein type: Nuclear receptor co-regulator; RNA splicing; RNA-binding; Transcription, coactivator/corepressor
UniProt: O43251-6

Modified sites with a known effect (3):
- K249 ubiquitylation: GTVVEGRkIEVNNAT | domain RRM_1 | function: protein stabilization | process: carcinogenesis, induced; RNA splicing, induced | note: Lys249 through K63-linked ubiquitylation  chains upon arginine dimethylation at Arg341 and Arg441 by PRMT5 leading to RBM9 stabilization | PMID 37822160
- R341 dimethylation: ATTAAAFrGAHLRGR | function: protein stabilization | process: carcinogenesis, induced; RNA splicing, induced | note: Lys249 through K63-linked ubiquitylation  chains upon arginine dimethylation at Arg341 and Arg441 by PRMT5 leading to RBM9 stabilization | PMID 37822160
- R441 dimethylation: GAVASLYrGGYSRFA | function: protein stabilization | process: carcinogenesis, induced; RNA splicing, induced | note: Lys249 through K63-linked ubiquitylation  chains upon arginine dimethylation at Arg341 and Arg441 by PRMT5 leading to RBM9 stabilization | PMID 37822160
